trans-Delta-enoyl-acyl-ACP(n+2) (cpd16164) in ModelSEED biochemistry

Formed in:
- D-3-hydroxy-acyl-ACP(n+2) <=> H2O + trans-Delta-enoyl-acyl-ACP(n+2) (rxn11083)
Consumed in:
- NADH + trans-Delta-enoyl-acyl-ACP(n+2) <=> NAD + acyl-ACP(n+2) (rxn11186)
- NADPH + trans-Delta-enoyl-acyl-ACP(n+2) <=> NADP + acyl-ACP(n+2) (rxn11187)